rhamnogalacturonan II specific xylosyltransferase
KEGG ortholog K11714
Symbol: RGXT
EC: 2.4.2.-

Functional classification
- KEGG Orthology (KO) > Brite Hierarchies > Protein families: metabolism > Glycosyltransferases
- Glycosyltransferases > Polysaccharide > Structural polysaccharide

Genes in model organisms
- Arabidopsis thaliana (thale cress): RGXT3, MGP4, RGXT2, RGXT1
- Oryza sativa japonica (Japanese rice): 4338659

Cross-references
- CAZy: GT77

References
- Egelund J et al. Arabidopsis thaliana RGXT1 and RGXT2 encode Golgi-localized (1,3)-alpha-D-xylosyltransferases involved in the synthesis of pectic rhamnogalacturonan-II. Plant Cell 18:2593-607 (2006) doi:10.1105/tpc.105.036566
- Egelund J et al. Functional characterisation of a putative rhamnogalacturonan II specific xylosyltransferase. FEBS Lett 582:3217-22 (2008) doi:10.1016/j.febslet.2008.08.015
